A human gene variant entry

[Variations]
- mutations; OmimVar: 162230

[Networks]
- Cytoskeleton in neurons (nt06541)

[Diseases]
- Amyotrophic lateral sclerosis (ALS) (H00058)

The variant described above: NEFH mutation
KEGG variant 4744v1, Homo sapiens
Type: Loss of function
Gene: NEFH  neurofilament heavy chain

[References]
- Al-Chalabi A et al. Deletions of the heavy neurofilament subunit tail in amyotrophic lateral sclerosis. Hum Mol Genet 8:157-64 (1999) PMID:9931323
